# CHST12
Organism: Homo sapiens
Identifier: Q9NRB3
Protein name: Carbohydrate sulfotransferase 12

Regulation collected from pathway and interaction resources:
- RBPJ (Recombining binding protein suppressor of hairless) represses transcription of CHST12 [TFactS; PMID 15979417]
- TP73 (Tumor protein p73) regulates transcription of CHST12 [HTRIdb; PMID 21245298]

Intercellular roles and location: intracellular, transmembrane, transmembrane predicted